O-acetyl-L-homoserine + L-cysteine = L,L-cystathionine + acetate + H(+)
Rhea reaction RHEA:30931

Left side:
- O-acetyl-L-homoserine [O-acetyl-L-homoserine zwitterion]: CHEBI:57716; formula C6H11NO4, charge 0; SMILES CC(=O)OCC[C@H]([NH3+])C(=O)[O-]
- L-cysteine [L-cysteine zwitterion]: CHEBI:35235; formula C3H7NO2S, charge 0; SMILES [NH3+][C@@H](CS)C(=O)[O-]
Right side:
- L,L-cystathionine [L-cystathionine dizwitterion]: CHEBI:58161; formula C7H14N2O4S, charge 0; SMILES [NH3+][C@@H](CCSC[C@H]([NH3+])C(=O)[O-])C(=O)[O-]
- acetate: CHEBI:30089; formula C2H3O2, charge -1; SMILES CC(=O)[O-]
- H(+) [hydron]: CHEBI:15378; formula H, charge 1; SMILES [H+]
Reaction SMILES (left to right): CC(=O)OCC[C@H]([NH3+])C(=O)[O-].[NH3+][C@@H](CS)C(=O)[O-]>>[NH3+][C@@H](CCSC[C@H]([NH3+])C(=O)[O-])C(=O)[O-].CC(=O)[O-].[H+]
Status: approved, chemically balanced.
Cross-references: KEGG R03217

Enzymes curated in Swiss-Prot (1 proteins, 1 organisms):
- Bacillus subtilis (strain 168): metI, Cystathionine gamma-synthase/O-acetylhomoserine (thiol)-lyase (O31631; experimental; PMID:11832514)

Literature: PMID:11832514
